MASP1 (mannan-binding lectin serine peptidase 1 (C4/C2 activating component of Ra-reactive factor))
Signalling relations curated in SPIKE. Organism: Homo sapiens.

Member of: MASPs (family); MBL-MASPs (complex)